Target: ARFGEF2
Organism: Homo sapiens
Identifier: Q9Y6D5
Protein name: Brefeldin A-inhibited guanine nucleotide-exchange protein 2

Regulation collected from pathway and interaction resources:
ATM (Serine-protein kinase ATM) acts on ARFGEF2 [SPIKE; PMID 17525332]
Signalling regulators without a cited paper, each activates ARFGEF2: GNA12, GNA13, GNB1, GNGT1 [Wang]
AR (Androgen receptor) regulates transcription of ARFGEF2 [HTRIdb; PMID 20610535]
E2F4 (Transcription factor E2F4) regulates transcription of ARFGEF2 [HTRIdb; PMID 17531812]
HIF1A (Hypoxia-inducible factor 1-alpha) regulates transcription of ARFGEF2 [PAZAR, ReMap, DoRothEA confidence B; PMID 21447827]
NR1I2 (Nuclear receptor subfamily 1 group I member 2) induces transcription of ARFGEF2 [HTRI, HTRIdb, DoRothEA confidence D; PMID 19129222]
Binding partners, no direction known: ARFGEF1 [HINT, HPRD, IntAct; PMID 10716990, 19332778, 22084092, 35271311]; MYCBP [HINT, IntAct; PMID 16866877, 33961781, 35271311]; PRKAR1A [HINT, HPRD, Lit-BM-17; PMID 12571360, 19332778]; PRKAR2A [HPRD, Lit-BM-17; PMID 12571360]; PRPF40A [HPRD, SPIKE; PMID 15231748, 16713569]

Intercellular roles and location: intracellular